Organism: Bacillus anthracis

Sub-pathway: N-formimidoyl-L-glutamate from L-histidine
Step 1 of 3: Histidine ammonia-lyase, gene hutH (BA_3712), UniProt Q81Y45, EC 4.3.1.3
  L-histidine = trans-urocanate + NH4(+) [RHEA:21232]
  Location: Cytoplasm
  Evidence for the pathway: by sequence model
Step 2 of 3: Urocanate hydratase, gene hutU (BA_3711), UniProt Q81Y46, EC 4.2.1.49
  4-imidazolone-5-propanoate = trans-urocanate + H2O [RHEA:13101]
  Cofactors: NAD(+)
  Location: Cytoplasm
  Evidence for the pathway: by sequence model
Step 3 of 3: Imidazolonepropionase, gene hutI (BA_3710), UniProt Q81Y47, EC 3.5.2.7
  4-imidazolone-5-propanoate + H2O = N-formimidoyl-L-glutamate [RHEA:23660]
  Cofactors: Zn(2+), Fe(3+)
  Location: Cytoplasm
  Evidence for the pathway: by sequence model

Pathway: L-histidine degradation into L-glutamate (amino-acid degradation) in Bacillus anthracis.
